PIK3CA-SCGB2A1 complex
Homo sapiens, CORUM

PIK3CA and AKT activating mutations and copy-number amplifications are frequently found in many cancer types, indicating that the PI3K/AKT pathway is a key signaling module for cancer cell proliferation. SCGB2A1 was identified as a PIK3CA-interacting protein repressing the PI3K-AKT signaling (PMID: 34591612).

Functions: phosphatidylinositol 3-kinase catalytic subunit binding; phosphatidylinositol 3-kinase binding; negative regulation of phosphatidylinositol 3-kinase/protein kinase B signal transduction
Drugs: Copanlisib inhibits the catalytic activity of all four PI3Kisoforms (P110alpha, P110beta, P110delta, and P110gamma), with the highest selectivity for the PI3Kalpha and PI3Kdelta isoforms. These isoforms are commonly found in malignant B cells, namely chronic lymphocytic lymphoma (CLL) and diffuse large B cell lymphoma (DLBCL) (PMID: 33889376). Alpelisib (BYL719) is an orally bioavailable, small-molecule, alpha-specific PI3K inhibitor that selectively inhibits p110alpha approximately 50 times as strongly as other isoforms. The combination of alpelisib with fulvestrant had synergistic antitumor activity (PMID: 31091374).
Cell line: MCF7 cells
Purification: mass spectrometry studies of complexes; western blot; affinity technology
Reference: PMID 34591612

Subunits (2):
- PIK3CA (phosphatidylinositol-4,5-bisphosphate 3-kinase catalytic subunit alpha): Phosphatidylinositol 4,5-bisphosphate 3-kinase catalytic subunit alpha isoform
- SCGB2A1 (secretoglobin family 2A member 1): Mammaglobin-B
